Ozone
Macaca mulatta, Comparative Toxicogenomics Database, MeSH D010126

Ozone results in increased expression of mRNA:
- FOXP3, IL13 (PMID 28529118)
- IL25, IL6 (PMID 31627909)
- CCR3 (PMID 21945493)
- CXCL8 (PMID 9728047)

Ozone results in increased expression of protein:
- HTR2A, HTR4 (PMID 23570994)
- CCL11 (PMID 21945493)
- CXCL8 (PMID 9728047)

Ozone results in decreased expression of mRNA:
- GATA3, IL13, IL17A (PMID 31627909)

Ozone affects the expression of protein:
- CD40 (PMID 31627909)
- SLC6A4 (PMID 23570994)

Ozone results in decreased expression of protein:
- SFTPD (PMID 31627909)

Interactions in context:
- Biological Factors promotes the reaction [Ozone results in increased expression of CCL1 protein] (PMID 21945493)
- [Ozone co-treated with Biological Factors] results in increased expression of CCL24 mRNA (PMID 21945493)
- [Ozone co-treated with Biological Factors] results in increased expression of CCL24 protein (PMID 21945493)
- [Ozone co-treated with Biological Factors] results in increased expression of CCL26 protein (PMID 21945493)
- Ozone inhibits the reaction [Biological Factors results in increased expression of CCL26 mRNA] (PMID 21945493)
- Biological Factors promotes the reaction [Ozone results in increased expression of CCR3 mRNA] (PMID 21945493)
- [Dermatophagoides pteronyssinus antigen p 1 co-treated with Dermatophagoides pteronyssinus antigen p 2] inhibits the reaction [Ozone results in increased expression of CCR3 mRNA] (PMID 28529118)
- Ozone inhibits the reaction [[Dermatophagoides pteronyssinus antigen p 1 co-treated with Dermatophagoides pteronyssinus antigen p 2] results in increased expression of CCR3 mRNA] (PMID 28529118)
- Ozone promotes the reaction [Biological Factors results in increased expression of CCR3 mRNA] (PMID 21945493)
- [Ozone co-treated with Dermatophagoides pteronyssinus antigen p 1 co-treated with Dermatophagoides pteronyssinus antigen p 2] results in increased expression of FOXP3 mRNA (PMID 28529118)
- [Air Pollutants co-treated with Ozone] results in increased expression of GCLC mRNA (PMID 21131400)
- [Antigens, Dermatophagoides co-treated with Ozone] results in decreased expression of HRH3 protein (PMID 20600210)
- [Ozone co-treated with Dermatophagoides pteronyssinus antigen p 1 co-treated with Dermatophagoides pteronyssinus antigen p 2] results in increased expression of IFNG mRNA (PMID 28529118)
- [Dermatophagoides pteronyssinus antigen p 1 co-treated with Dermatophagoides pteronyssinus antigen p 2] inhibits the reaction [Ozone results in increased expression of IL13 mRNA] (PMID 28529118)
- LGM2605 inhibits the reaction [Ozone results in increased expression of IL25 mRNA] (PMID 31627909)
- LGM2605 inhibits the reaction [Ozone results in increased expression of IL6 mRNA] (PMID 31627909)
- LGM2605 inhibits the reaction [Ozone results in decreased expression of SFTPD protein] (PMID 31627909)

Effects on cell and tissue processes:
- Ozone results in increased eosinophil migration, in Lung (PMID 31627909)
- [Ozone co-treated with Dermatophagoides pteronyssinus antigen p 1 co-treated with Dermatophagoides pteronyssinus antigen p 2] results in increased lymphocyte chemotaxis, in Lung (PMID 28529118)
- Ozone results in decreased monocyte proliferation, in Blood (PMID 28529118)
- LGM2605 inhibits the reaction [Ozone results in increased neutrophil migration], in Lung (PMID 31627909)
- Ozone results in increased neutrophil migration, in Lung (PMID 31627909)
- Ozone results in decreased positive regulation of eosinophil differentiation, in Blood (PMID 28529118)
- Ozone results in decreased positive regulation of eosinophil extravasation, in Lung (PMID 28529118)
- [Ozone co-treated with Dermatophagoides pteronyssinus antigen p 1 co-treated with Dermatophagoides pteronyssinus antigen p 2] results in decreased positive regulation of macrophage chemotaxis (PMID 28529118)
